Pathway figure: The autophagy process and signaling pathway
Paper: Modulating autophagy: a strategy for cancer therapy. Jun-Lin Li, et al. Chin J Cancer. 2011 Oct;30(10):655-668. PMC4012266, F2
Automatic matches of the figure's words to Homo sapiens gene names (unchecked): MTOR, ATG12, ATG10, ATG5, ATG7, ATG3

Caption: Autophagy occurs sequentially in phases: induction, phagophore formation, autophagosome elongation, autolysome formation, and then degradation. Cellular stresses trigger the autophagic pathway by several phosphorylation events within mTOR and drive Atg1-Atg13-Atg17 complex formation. Atgs, such as Vps15, Atg6, and Vps34, then accumulate in the PAS. During the autophagosome elongation phase, two conjugation systems, Atg12 and Atg8/LC, are indispensable for the formation of the autophagosome.
